PCDHGB4
Organism: Homo sapiens
Protein name: Protocadherin gamma-B4

Ligands in cell-cell communication lists:
- PCDHGB4 (Protocadherin gamma-B4): listed by CellChatDB v2, ConnectomeDB2025; PCDH signalling; cell-cell contact; inferred from the human pair; PMID 35253643, 32694982, 25171406
- CTLA4 (Cytotoxic T-lymphocyte protein 4): listed by Cellinker (via LIANA)
- PCDHA10 (Protocadherin alpha-10): listed by NicheNet v2
- PCDHA2 (Protocadherin alpha-2): listed by NicheNet v2